Type: small molecule
Organism: Homo sapiens

Targets:
[this small molecule] up-regulates the quantity of trans-hex-2-enoyl-CoA(4-) (small molecule) as its precursor. PMID 21237683

Regulator: hexanoyl-CoA(4-)
Identifier: CHEBI:62620